How exercise regulates myocardial metabolism and enhances heart function
The regulatory role of exercise in heart failure and myocardial energy metabolism: A review. Yuanhao Li, et al. Biomol Biomed. 2025 Aug 5;25(9). PMC12450081, F2

Mechanisms of how exercise regulates myocardial metabolism and enhances heart function. Exercise can activate various pathways in the body, thereby improving fatty acid metabolism, glucose metabolism, and BCAA metabolism, while also reducing ketone bodies and lipids. As a result, this ultimately leads to increased autophagy of cardiomyocytes and higher capillary density in the myocardium, which is accompanied by decreased aging, apoptosis, fibrosis, and inflammation in cardiomyocytes, collectively enhancing cardiac function. HMGCS2: 3-hydroxy-3-methylglutaryl-CoA synthase 2; MTP: Microsomal triglyceride transfer protein; PPAR-α: Peroxisome proliferator-activated receptor-alpha; HDAC4: Histone deacetylase 4; MEF2A: Myocyte enhancer factor 2A; GLUT1: Glucose transporter type 1; GLUT4: Glucose transporter type 4; PP2Cm: Protein phosphatase 2Cm; AMPK: AMP-activated protein kinase; BCAA: Branched-chain amino acid

Candidate Homo sapiens genes, from OCR of the figure and alias matching: HMGCS2, MT1B, MTTP, PPARGC1A, PPARA, PRKAA1, PRKAA2, PRKAB1, PRKAB2, PRKAG1, PRKAG2, PRKAG3, PPM1K, ARID4B
